Candidate Homo sapiens genes, from OCR of the figure and alias matching: GRB2, MTOR, EIF4EBP1, TSC2, TSC1, EIF4E, FOXO3, BNIP3

Caption: There is no available information regarding NaW signaling upstream of ERK1/2 in muscle, except that again IR is not activated. The same scheme proposed for liver upstream of ERK1/2 (Scheme 1) was used as a reference. NaW induced-ERK1/2 activation led to phosphorylation and inhibition of TSC2, relieving inhibition on MTOR. Activated MTOR phosphorylates and activates S6K1, which inhibits eIF4E-BP1, alleviating eIF4E inhibition, and promoting protein translation. Moreover, ERK1/2 phosphorylates FOXO3 and Mef2 transcription factors. Phosphorylated FOXO3 is inactive and cannot translocate into the nucleus to transactivate MurF1 and ATROGIN1 genes, down-regulating the expression of these important ubiquitin ligases, and reducing the activity of the ubiquitin-proteasome pathway of protein degradation. Besides, NaW induces a decline in auto-phagosome formation through the down-regulation of Bnip3. On the other hand, phosphorylated Mef2 is active and can enter the nucleus to promote Glut4 gene expression, which together with above-mentioned eIF4E stimulation led to enhanced protein synthesis of GLUT4 transporter. Finally, NaW-induced ERK1/2 activation stimulates fusion of GLUT4-containing vesicles with the plasma membrane, maybe through direct activation of PLD, enhancing GLUT4 activity and glucose uptake. White letter: proteins are modified after NaW treatment; Black letter: proteins involved in the normal pathway, which are expected to be involved in NaW signaling, although it has not been determined; P: phosphorylation.
Paper: Preclinical and Clinical Studies for Sodium Tungstate: Application in Humans. Romina Bertinat, et al. J Clin Cell Immunol. 2015 Feb;6(1):285. PMC4435618, Figure 2
Pathway figure: Preclinical and Clinical Studies for Sodium Tungstate: Application in Humans
